# Tirucalla-7,24-dien-3beta-ol
KEGG compound C20195

[Properties]
* Formula: C30H50O
* Exact mass: 426.3862
* Mol weight: 426.72

[Reactions]
* (S)-2,3-Epoxysqualene <=> Tirucalla-7,24-dien-3beta-ol (R09916, EC 5.4.99.56)

[Pathways]
* Sesquiterpenoid and triterpenoid biosynthesis (map00909)

[Cross-references]
* PubChem: 163311938
